Pathway figure: TLR3 immunity to infection in mice and humans
Paper: TLR3 immunity to infection in mice and humans. Shen-Ying Zhang, et al. Curr Opin Immunol. ;25(1):19-33. PMC3594520, F1
Text mining of the figure suggests these Homo sapiens genes: TLR3, TRIL, TRAF3, TAB2, TRADD, TBK1, TANK, ELMOD2, GAB1, DDX3X, TRIM21, IRF3

Caption: The TLR3 signaling pathway is mediated exclusively by the TRIF adapter. TLR3-TRIF interaction and the downstream signaling it induces lead to the activation of IRF3 and NF-κB. The phosphorylation of IRF3 is mediated by two kinases, TBK1 and IKKε, which themselves associate with TRIF through a signalosome complex also containing other key molecules, including TRAF3. The activation of NF-κB is thought to be essentially mediated by RIP1, and probably also by TRAF6 in some cell types. RIP1 and TRAF6 subsequently recruit TAB2 and TAK1, which phosphorylates IKKα and IKKβ. These two kinases and the IKK adaptor protein IKKγ (NEMO) form the IKK complex. IKKβ, in turn, phosphorylates the NF-κB inhibitor IκB, eventually leading to its degradation and the nuclear translocation of NF-κB. Other molecules that have been experimentally implicated in the TLR3-IRF3/NF-κB-IFN pathways are also indicated, including BS69, TAPE, TRAF2, TANK, TRIL, SINTBAD, TRADD, DDX3X, CaMKII, RAFLIN, GAB1, TRIM21, TRIM56, HMGB, ELMOD2, PELLINO1 and TRIS. The activation and nucleus translocation of IRF3 and NF-κB lead to the induction of antiviral IFNs and other cytokines.
